Organism: Arabidopsis thaliana

Ligands in cell-cell communication lists:
1. AT5G03810: listed by PlantPhoneDB; from STRING
2. CLV3 (Protein CLAVATA 3): listed by PlantPhoneDB; from STRING
3. IDA (Protein IDA): listed by PlantPhoneDB; from STRING; from literature
4. IDL1 (Protein IDA-LIKE 1): listed by PlantPhoneDB; from STRING; from literature
5. PGAZAT: listed by PlantPhoneDB; from STRING

Receptor: HAE